A human disease entry

[Genes]
  MITF (melanocyte inducing transcription factor)

[Pathways]
  Mitophagy - animal (hsa04137)
  Osteoclast differentiation (hsa04380)
  Melanogenesis (hsa04916)

This disease is Tietz syndrome.
KEGG disease H01187
Also called: Albinism-deafness syndrome
Category: Skin disease

Tietz syndrome is an autosomal dominant syndrome of hypopigmentation and deafness. A missense mutation has been found in the basic region of the MITF (microphthalmia associated transcription factor) gene. Mutations in other regions of this gene have been found to produce Waardenburg syndrome type 2 (WS2), which also includes pigmentary changes and hearing loss, but in contrast to Tietz syndrome, depigmentation is patchy and hearing loss is variable in WS2.

[Classification]
  Human diseases in ICD-11 classification > 14 Diseases of the skin > Genetic or developmental disorders affecting the skin > EC23  Genetic disorders of skin pigmentation

[Cross-references]
  ICD-11: EC23.2Y
  MeSH: C536919
  OMIM: 103500

[References]
  Dumitrescu AM et al. Mutations in SECISBP2 result in abnormal thyroid hormone metabolism. Nat Genet 37:1247-52 (2005) doi:10.1038/ng1654
  Dumitrescu AM et al. The syndrome of inherited partial SBP2 deficiency in humans. Antioxid Redox Signal 12:905-20 (2010) doi:10.1089/ars.2009.2892
  Smith SD et al. Tietz syndrome (hypopigmentation/deafness) caused by mutation of MITF. J Med Genet 37:446-8 (2000) doi:10.1136/jmg.37.6.446
  Amiel J et al. Mutation of the MITF gene in albinism-deafness syndrome (Tietz syndrome). Clin Dysmorphol 7:17-20 (1998) PMID:9546825
